Tricarboxylic acid cycle in Bacteroides fragilis (strain ATCC 25285 / DSM 2151 / CCUG 4856 / JCM 11019 / LMG 10263 / NCTC 9343 / Onslow / VPI 2553 / EN-2)

Class: Carbohydrate metabolism

Sub-pathway: succinate from succinyl-CoA (ligase route)
Step 1 of 1: Succinate--CoA ligase [ADP-forming] subunit beta, gene sucC (BF2351), UniProt Q5LCW4, EC 6.2.1.5
  succinyl-CoA + ADP + phosphate => succinate + ATP + CoA [RHEA:17661]
  succinyl-CoA + GDP + phosphate => GTP + succinate + CoA [RHEA:22120]
  Cofactors: Mg(2+)
  Evidence for the pathway: by sequence model
